Left side:
- 4-nitrobenzyl alcohol: CHEBI:41214; formula C7H7NO3, charge 0; SMILES O=[N+]([O-])c1ccc(CO)cc1
- O2 [dioxygen]: CHEBI:15379; formula O2, charge 0; SMILES O=O
Right side:
- 4-nitrobenzaldehyde: CHEBI:66926; formula C7H5NO3, charge 0; SMILES O=Cc1ccc([N+](=O)[O-])cc1
- H2O2 [hydrogen peroxide]: CHEBI:16240; formula H2O2, charge 0; SMILES OO
Reaction SMILES (left to right): O=[N+]([O-])C1=CC=C(CO)C=C1.O=O>>[H]C(=O)C1=CC=C([N+](=O)[O-])C=C1.[H]OO[H]
Status: approved, chemically balanced.

Literature: PMID:10809692

These participants make up RHEA:80379: 4-nitrobenzyl alcohol + O2 = 4-nitrobenzaldehyde + H2O2
Gene Ontology function: GO:0047682 aryl-alcohol oxidase activity
Cross-references: MetaCyc R362-RXN
Specific form of: an aromatic primary alcohol + O2 = an aromatic aldehyde + H2O2 (RHEA:17541)
